Compound: 3-(D-Glyceryl)-diphospho-5'-guanosine
KEGG compound C22298
Also called: 3-[(R)-Glyceryl]-diphospho-5'-guanosine

Reactions:
  3-Phospho-D-glycerate + GTP <=> 3-(D-Glyceryl)-diphospho-5'-guanosine + Diphosphate (R12647, EC 2.7.7.106)
  3-(D-Glyceryl)-diphospho-5'-guanosine + 7,8-Didemethyl-8-hydroxy-5-deazariboflavin <=> GMP + 3PG-factor 420-0 (R12649, EC 2.7.8.28)
